Organism: Agrobacterium fabrum (strain C58 / ATCC 33970) (Agrobacterium tumefaciens (strain C58))

Sub-pathway: coproporphyrinogen-III from 5-aminolevulinate
Step 2 of 4: Porphobilinogen deaminase, gene hemC (Atu2652), UniProt Q8UC46, EC 2.5.1.61
  4 porphobilinogen + H2O = hydroxymethylbilane + 4 NH4(+) [RHEA:13185]
  Cofactors: dipyrromethane
  Evidence for the pathway: by sequence model
Step 4 of 4: Uroporphyrinogen decarboxylase, gene hemE (Atu2835), UniProt Q8UBL6, EC 4.1.1.37
  uroporphyrinogen III + 4 H(+) = coproporphyrinogen III + 4 CO2 [RHEA:19865]
  Location: Cytoplasm
  Evidence for the pathway: by sequence model

Sub-pathway: protoporphyrinogen-IX from coproporphyrinogen-III (O2 route)
Step 1 of 1: Oxygen-dependent coproporphyrinogen-III oxidase, gene hemF (Atu2247), UniProt Q8UD80, EC 1.3.3.3
  coproporphyrinogen III + O2 + 2 H(+) = protoporphyrinogen IX + 2 CO2 + 2 H2O [RHEA:18257]
  Cofactors: a divalent metal cation
  Location: Cytoplasm
  Evidence for the pathway: by sequence model

Pathway: protoporphyrin-IX biosynthesis (porphyrin-containing compound metabolism) in Agrobacterium fabrum (strain C58 / ATCC 33970) (Agrobacterium tumefaciens (strain C58)).
